SynGO synapse annotation of Rps12
Organism: Mus musculus
Type: Gene Ontology causal activity model
Rationale: Suppl. Table S1 row 3495. Experimental description: "In-depth protein profiling of the postsynaptic density from mouse hippocampus using data-independent acquisition proteomics."

Annotated activities:
1. activity of Rps12 [PMID 25211037]
   occurs in: synapse (part of hippocampal formation) [PMID 25211037]

Gene products: Rps12